Pathway: ubiquinone biosynthesis
Organism: Xanthomonas euvesicatoria pv. vesicatoria (strain 85-10) (Xanthomonas campestris pv. vesicatoria)

Class: Cofactor biosynthesis

Member: 3-demethoxyubiquinol 3-hydroxylase, gene coq7 (XCV0522), UniProt Q3BYB0, EC 1.14.99.60
  a 5-methoxy-2-methyl-3-(all-trans-polyprenyl)benzene-1,4-diol + AH2 + O2 = a 3-demethylubiquinol + A + H2O [RHEA:50908]
  Cofactors: Fe cation
  Location: Cell membrane; Peripheral membrane protein
  Evidence for the pathway: by sequence model
Member: 4-hydroxybenzoate octaprenyltransferase, gene ubiA (XCV0405), UniProt Q3BYM7, EC 2.5.1.39
  all-trans-octaprenyl diphosphate + 4-hydroxybenzoate = 4-hydroxy-3-(all-trans-octaprenyl)benzoate + diphosphate [RHEA:27782]
  Cofactors: Mg(2+)
  Location: Cell inner membrane; Multi-pass membrane protein
  Evidence for the pathway: by sequence model
Member: Ubiquinone biosynthesis O-methyltransferase, gene ubiG (XCV2574), UniProt Q3BSF8, EC 2.1.1.222, 2.1.1.64
  a 3-demethylubiquinol + S-adenosyl-L-methionine = a ubiquinol + S-adenosyl-L-homocysteine + H(+) [RHEA:44380]
  a 3-(all-trans-polyprenyl)benzene-1,2-diol + S-adenosyl-L-methionine = a 2-methoxy-6-(all-trans-polyprenyl)phenol + S-adenosyl-L-homocysteine + H(+) [RHEA:31411]
  Evidence for the pathway: by sequence model
Regulator: Probable protein kinase UbiB, gene ubiB (XCV0248), UniProt Q3BZ34, EC 2.7.-.-
  Location: Cell inner membrane; Multi-pass membrane protein
  Function: Is probably a protein kinase regulator of UbiI activity which is involved in aerobic coenzyme Q (ubiquinone) biosynthesis.
